2'-deoxyinosine(in) + H(+)(in) = 2'-deoxyinosine(out) + H(+)(out)
Rhea reaction RHEA:29971

Left side:
- 2'-deoxyinosine (inside): CHEBI:28997; formula C10H12N4O4, charge 0; SMILES O=c1[nH]cnc2c1ncn2[C@H]1C[C@H](O)[C@@H](CO)O1
- H(+) [hydron] (inside): CHEBI:15378; formula H, charge 1; SMILES [H+]
Right side:
- 2'-deoxyinosine (outside): CHEBI:28997; formula C10H12N4O4, charge 0; SMILES O=c1[nH]cnc2c1ncn2[C@H]1C[C@H](O)[C@@H](CO)O1
- H(+) [hydron] (outside): CHEBI:15378; formula H, charge 1; SMILES [H+]
Reaction SMILES (left to right): O=C1NC=NC2=C1N=CN2[C@H]1C[C@H](O)[C@@H](CO)O1.[H+]>>O=C1NC=NC2=C1N=CN2[C@H]1C[C@H](O)[C@@H](CO)O1.[H+]
Status: approved, transport across a membrane, chemically balanced.
Cross-references: EcoCyc TRANS-RXN-108E; MetaCyc TRANS-RXN-108E
